# The Organo Anion Transporter (OAT) Family (TC 2.A.60)

Transporter Classification Database family. Class 2: Electrochemical Potential-driven Transporters; subclass 2.A: Porters (uniporters, symporters, antiporters). Superfamily: Major Facilitator (MFS) Superfamily. 29 transport systems.

2.A.60.1.1  Organic anion transporter, Oatp1 (SLC21A1) (substrates: digoxin, bromosulfophthalein, conjugated (taurocholate) and unconjugated (cholate) bile salts; conjugated and unconjugated steroid hormones, eicosanoids, peptides, drugs, toxins, other organic anions (e.g., bilirubin, glucuronide) and organic cations (e.g., N-methylquinidine, rocuronium)) (Na+-independent). OATP models share a conserved transmembrane helix folding harbouring a druggable binding pocket in the shape of an inner pore (Tonduru et al. 2022). Simulations suggest that the conserved salt bridges in the extracellular region between residues in TMS1 and TMS7 might influence the entrance of substrates. Interactions between residues in TMS1 and TMS4 within OATP1 family members have shown their importance in transport of substrates (Tonduru et al. 2022).
Example: Oatp1 of Rattus norvegicus [Animals]
Substrates: rocuronium bromide, bromosulfophthalein sodium, cholate, peptide, taurocholic acid, beta-D-glucosiduronic acid, bilirubin, icosanoid, digoxin, steroid hormone, toxin, drug
Protein: Slco1a1 (P46720) - Solute carrier organic anion transporter family member 1A1 - Rattus norvegicus (Rat) - 12 TMS - Membrane / Multi-pass membrane protein
PMIDs: 8278353, 15994332
Pfam: PF07648, PF03137

2.A.60.1.2  Prostaglandin transporter, Pgt or PGT (SLC21A2) (substrates: eicosanoids including several prostaglandins and thromboxanes). Prostaglandins (PGs) transported include PGE2 PGF and PGH2 (Chi and Schuster, 2010). Pgt is an important mediator of ovulation, and its inhibitors are potential candidates for nonhormonal contraception (Yerushalmi et al. 2016). PGT is involved in the clearance of PGE2 from the brain during the recovery phase of LPS-induced acute-phase responses (Hosotani et al. 2015).
Example: Pgt of Rattus norvegicus [Animals]
Substrates: prostaglandin, icosanoid, thromboxane
Protein: Slco2a1 (Q00910) - Solute carrier organic anion transporter family member 2A1 - Rattus norvegicus (Rat) - 12 TMS - Membrane / Multi-pass membrane protein
PMIDs: 2068100, 7754369
Pfam: PF07648, PF03137

2.A.60.1.3  Organic anion transporter, Oat3a (SLC21A7; Oatp1a5; Slco1a5; The mouse ortholog is Q91YY5) (substrates: thyroid hormones (triiodothyronine and thyroxine) cholate, taurocholate hormones and their conjugates, eicosanoids, other organic anions and cations). Mediates uptake of ciprofloxacin in mice (Arakawa et al. 2012). Also, microcystin-leucine arginine (MC-LR) enters gonadotropin-releasing hormone (GnRH) neurons and induces decline of serum GnRH levels, resulting in male reproductive toxicity via hypothalamic- pituitary-testis axis (Jin et al. 2019).
Example: Oat3a of Rattus norvegicus [Animals]
Substrates: cholate, 3,3',5-triiodo-L-thyronine, thyroxine, ciprofloxacin, taurocholic acid, icosanoid
Protein: Slco1a5 (O88397) - Solute carrier organic anion transporter family member 1A5 - Rattus norvegicus (Rat) - 12 TMS - Membrane / Multi-pass membrane protein
PMIDs: 9712861, 11093941
Pfam: PF07648, PF03137

2.A.60.1.4  Organic anion transporter, OatK1 (SLC21A4) (substrates: bile salts, hormones and their conjugates, eicosanoids, toxins, drugs, methotrexate, zidovudine)
Example: OatK1 of Rattus norvegicus [Animals]
Substrates: methotrexate, icosanoid, bile acid, zidovudine, hormone, toxin, drug
Protein: Slco1a3 (P70502) - Solute carrier organic anion transporter family member 1A3 - Rattus norvegicus (Rat) - 12 TMS - Membrane / Multi-pass membrane protein
PMIDs: 8702823, 10101033, 12180133
Pfam: PF07648, PF03137

2.A.60.1.5  Organic anion transporter, OATP2, OAT1B1, SLCO1B1 or OATP1B1, OATP2, (LST-1) (SLC21A6; S01) (substrates: mono- and bis-glucuronosyl bilirubin, sulfobromophthalein, taurocholate (Km = 14 μM), estrone sulfate, dehydroepiandrosterone sulfate, estradiol-17 β-D-glucuronide and other conjugated steroids (i.e., estrone 3-sulfate), leukotriene C4, eicosanoids (i.e., prostaglandin E2, thromboxane B2, leucotriene C4 and leucotriene E4), thyroid hormones (i.e., thyroxine and triiodothyronine), other organic anions, drugs, β-lactam antibiotics, ochratoxin, xenobiotics, ouabain, valsartan and pravastatin). OatP-C/1B1(SLC21A) (Hogg et al. 2015; Qi et al. 2017). The bile acid (cholic acid) uptake transporter, OatP-C (transports cholic acid without symport with GSH) (Briz et al., 2006; Degorter et al., 2012). Amino acids in TMS2 essential for estrone-3-sulfate transport have been identified (Li et al., 2012). OATP1B1 exhibits polymorphism related to neonatal hyperbilirubinemia (Zhang et al. 2010). Tyr258 and Trp259 in TMS6 play different roles in substrate specificity (Huang et al. 2013). Cyclic ABP aromatic ring substituents like the chloro-phenyl-thio groups increase their ability to inhibit OATP-mediated transport (Herfindal et al. 2014). TMS11 influences substrate binding, stability and trafficking (Hong et al. 2015). Transports danoprevir (hepatitis C virus protease inhibitor) (Brennan et al. 2015). Residues have been identified that are involved in modulating transport kinetics, and this participation strongly depends on the substrate used in the assay (Gruetz et al. 2016). A 336A mutant is detained in the Golgi apparatus and the Y338A mutant exhibited accelerated protein degradation compared to that of the wild-type, but conservative replacement of Y338 withphenylalanine resulted in recovery of uptake and expression. Thus, the NPXY motif between TMSs 6 and 7 is essential for stable localization of OATP1B1 in the plasma membrane (Wang et al. 2019). SLCO1B1 rs2291075 may be a genetic locus associated with tacrolimus metabolism (Wu et al. 2021). Leucine heptad motifs within TMSs affect the function and oligomerization (Ni et al. 2021). Deep mutational scanning (DMS) has been used to determine the functional effects of variants that have been observed in the SLCO1B1 gene (Zhang et al. 2021). TMSs 2, 4 and 11 appear to be crucial for proper membrane localization and function of OATP1B1. Four of the studied variants were identified as loss-of-function variants and as such could make the individual harboring these variants susceptible to altered pharmacokinetics and adverse effects of substrate drugs (Kiander et al. 2021). Machine learning models have been used to identify novel inhibitors which include abamectin, asiaticoside, berbamine, doramectin, mobocertinib, and umbralisib (Lane et al. 2022). SLCO1B1 variants give rise to psychotic disorders (Häkkinen et al. 2023). The double-leucine motifs sffect internalization, stability, and function of OAT1B1 (Wang et al. 2023). Dichlorofluorescein is transported by human OAT1B1 (Liu et al. 2024). This system is inhibited by various canabis products (Anderson et al. 2022).
Example: SLCO1B1 of Homo sapiens [Animals]
Substrates: bromosulfophthalein sodium, cholate, ochratoxin A, taurocholic acid, estrone 3-sulfate, dehydroepiandrosterone sulfate, beta-lactam antibiotic, valsartan, pravastatin, icosanoid, leukotriene C4, thromboxane B2, ouabain, xenobiotic, thyroid hormone, drug
Protein: SLCO1B1 (Q9Y6L6) - Solute carrier organic anion transporter family member 1B1 - Homo sapiens (Human) - 12 TMS - Basolateral cell membrane / Multi-pass membrane protein
OMIM: 604843
PMIDs: 10358072, 10601278, 10644574, 10779507, 14702039, 11477075, 12196548, 12130747, 15489334, 22232210
Pfam: PF07648, PF03137

2.A.60.1.6  Mouse liver Oatp2 (Slco1a4, Oatp1a4) of 670 aas and 12 TMSs in a 3 + 3 + 3 + 3 arrangement. Substrates include estrone-3-sulfate, dehydroepiandrosterone sulfate, ouabain, β-lactam antibiotics, BQ-123, digoxin (Km = 5.7 μM), bromosulfophthalein but not taurocholate, rocuronium or deltorphin II. Also transports thyroid hormones. Primary and secondary thyroid hormone transporters have been reviewed (Kinne et al., 2011). They catalyze transport of substrate drugs with neuroprotective properties across the blood-brain barrier (BBB) (Abdullahi et al. 2017). DNA methylation plays an important role in regulating BBB repair after stroke, through regulating processes associated with BBB restoration (Phillips et al. 2023).
Example: Oatp2 (SLC21A5) of Mus musculus [Animals]
Substrates: bromosulfophthalein sodium, estrone 3-sulfate, dehydroepiandrosterone sulfate, ouabain, digoxin, thyroid hormone
Protein: Slco1a4 (Q9EP96) - Solute carrier organic anion transporter family member 1A4 - Mus musculus (Mouse) - 12 TMS - Membrane / Multi-pass membrane protein
PMIDs: 11181066
Pfam: PF07648, PF03137

2.A.60.1.7  Oat9 (SLC21A9) (transports bile salts, eicosanoids and drugs)
Example: Oat9 of Rattus norvegicus [Animals]
Substrates: icosanoid, bile acid, drug
Protein: Slco2b1 (Q9JHI3) - Solute carrier organic anion transporter family member 2B1 - Rattus norvegicus (Rat) - 12 TMS - Membrane / Multi-pass membrane protein
PMIDs: 10973807
Pfam: PF03137

2.A.60.1.8  Oat4 (SLC21A10). Transports bile salts, eicosanoids, urate, hormones and their conjugates, toxins and other anions. Functions in urate reabsorption across the renal appical membrane (Prestin et al. 2014).
Example: Oat4 of Rattus norvegicus [Animals]
Substrates: anion, icosanoid, bile acid, 7,9-dihydro-1H-purine-2,6,8(3H)-trione, hormone, toxin
Protein: Slco1b2 (Q9QZX8) - Solute carrier organic anion transporter family member 1B2 - Rattus norvegicus (Rat) - 10 TMS - Basolateral cell membrane / Multi-pass membrane protein
PMIDs: 10500057, 10903899, 10838093, 11713643, 16396499
Pfam: PF07648, PF03137

2.A.60.1.9  Oat12 (SLC21A12) (transports bile salts, hormones (T3) and eicosanoids (prostaglandin E2)). It has 722 aas and 12 TMSs. There is an interplay of OATP1A/1B/2B1 uptake transporters and ABCB1 and ABCG2 efflux transporters in the handling of bilirubin and drugs (Li et al. 2024). The SLCO4A1-mediated transmembrane transport of lysionotin attenuates acute lung injury through activating the AMPK/Nrf2 signaling pathway (Xiong et al. 2025).
Example: SLCO4A1 of Homo sapiens [Animals]
Substrates: bilirubin, icosanoid, bile acid, thyroid hormone, drug
Protein: SLCO4A1 (Q96BD0) - Solute carrier organic anion transporter family member 4A1 - Homo sapiens (Human) - 12 TMS - Membrane / Multi-pass membrane protein
OMIM: 612436
PMIDs: 10873595, 11316767, 14702039, 11780052, 15489334, 15302935, 18220336, 18691976, 18669648
Pfam: PF07648, PF03137

2.A.60.1.10  Brain Oat14 (SLC21A14) (transports bidirectionally thyroxine (T4; prothyroid hormone; Km=0.2 μM), triiodothyronine (T3; Km=1.2 μM), amphipathic organic anions such as 17-β-estradiol-D-17-β-glucuronide (Km=10 μM), cerivastatin (Km=1 μM) and troglitazone (Km=0.8 μM)) (Sugiyama et al., 2003)
Example: Oat14 of Rattus norvegicus (NP_445893) [Animals]
Substrates: 3,3',5-triiodo-L-thyronine, thyroxine, cerivastatin, troglitazone
Protein: Slco1c1 (Q9EPZ7) - Solute carrier organic anion transporter family member 1C1 - Rattus norvegicus (Rat) - 12 TMS - Membrane / Multi-pass membrane protein
PMIDs: 11149669
Pfam: PF07648, PF03137

2.A.60.1.11  OATP4C1 (SLCO4C1, OATPX) kidney (basolateral membrane of proximal tubule cells), organic anion transporter (transports cardiac glycosides [digoxin, Km=8 μM; ouabain, Km= 0.4 μM], thyroid hormones (thyroxine and triiodothyronine), cAMP, and methotrexate (Mikkaichi et al., 2004)
Example: SLCO4C1 of Homo sapiens [Animals]
Substrates: 3,3',5-triiodo-L-thyronine, thyroxine, methotrexate, 3',5'-cyclic AMP, ouabain, digoxin, cardenolide glycoside
Protein: SLCO4C1 (Q6ZQN7) - Solute carrier organic anion transporter family member 4C1 - Homo sapiens (Human) - 12 TMS - Basolateral cell membrane / Multi-pass membrane protein
OMIM: 609013
PMIDs: 14993604, 14702039, 17314201
Pfam: PF07648, PF03137

2.A.60.1.12  OATP8/OATP1B3 (SLC21A8, SLCO1B3, OAT1B3, LST2, Ct-OAT1B3 isoform 1). The bile acid (cholic acid)/glutathione (GSH:bile acid = 2.1) exporter (Briz et al., 2006). Also transports the octapeptide, cholecystokinin (CCK-8) (Gui and Hagenbuch, 2008), the anticancer agent, methotrexate, the statin, rosuvastatin (Nigam 2015), and danoprevir (hepatitis C virus protease inhibitor) (Brennan et al. 2015). Forms homo and hetero oligomers, but the monomer is the active species (Zhang et al. 2017). It has been used as a dual reporter gene for fluorescence and magnetic resonance imaging (Wu et al. 2018). It mediates the Na+-independent uptake of organic anions such as 17-beta-glucuronosyl estradiol, taurocholate, triiodothyronine (T3), leukotriene C4, dehydroepiandrosterone sulfate (DHEAS), methotrexate and sulfobromophthalein (BSP). It is involved in the clearance of bile acids and organic anions from the liver (van de Steeg et al. 2012). Gly45 and Phe555 in TMSs 1 and 10 are critical for activation by epigallocatechin gallate (Yue et al. 2019). Rare coding variants that cause changes of charged residues can have large effects on the function and expression of OAT1B3 (Liu et al. 2021). Val386 in TMS 8 is important for the activation of OATP1B3 by epigallocatechin gallate (Wang et al. 2022). Cancer-type organic anion-transporting polypeptide 1B3 (Ct-OATP1B3) is localized to lysosomes and mediates resistance against kinase inhibitors (Haberkorn et al. 2022). AmicroRNA (MiRNA) regulates the expression of OATP1B3 in mammalian cells (Shu et al. 2023). G45 and V386 in TMSs 1 and 8 are critical for the activation of OATP1B3-mediated E17betaG uptake by clotrimazole (Han et al. 2024). SLCO1b3 and SLC25a41 can be used with the fulorescent probe to distinguish B-cells from T-cells (Cho et al. 2024). This system is inhibited by various Canabis products (Anderson et al. 2022). A review (Sridhar et al. 2025) presents an in-depth analysis of key SLC transporters, such as organic cation transporters (OCTs), organic anion transporting polypeptides (OATPs), L-type amino acid transporter 1 (LAT1), and the cystine/glutamate exchanger(xCT), which have relevance in mediating the uptake of anticancer agents. Their structural features, cancer-specific expression dynamics, and known interactions with chemotherapeutic and molecularly targeted therapies have been discussed. Additionally, unconventional drug transport routes, including lipid raft-assisted endocytosis, exosome-mediated cargo transfer, and ion channel-facilitated uptake, are discussed as potential contributors to drug delivery in tumor cells.
Example: SLCO1B3 of Homo sapiens [Animals]
Substrates: bromosulfophthalein sodium, cholate, taurocholate, glutathione, sincalide, 3,3',5-triiodo-L-thyronine, methotrexate, dehydroepiandrosterone sulfate, leukotriene C4, bile acid
Protein: SLCO1B3 (Q9NPD5) - Solute carrier organic anion transporter family member 1B3 - Homo sapiens (Human) - 12 TMS - Basal cell membrane / Multi-pass membrane protein
OMIM: 605495
PMIDs: 10779507, 11375950, 16959974, 22232210
Pfam: PF07648, PF03137

2.A.60.1.13  Liver anion transporter OatP of the little skate (689aas) (Cai et al., 2002)
Example: OatP of Leucoraja (Raja) erinacea (Q8UVG4) [Animals]
Substrates: anion
Protein: Q8UVG4 - OatP - Raja erinacea (Little skate) - 12 TMS - Basal cell membrane / Multi-pass membrane protein
PMIDs: 11897630
Pfam: PF07648, PF03137

2.A.60.1.14  The Na+-independent organic anion transporter, OATP-A (OatP1, Oat1A2, OatP1A2, SLC21A3, SLCO1A2) of 670 aas of 670 aas and 12 TMSs. Transports various anions such as cholate and taurocholate as well as the quinolone antibacterial agents, levofloxacin and ochratoxin (Ota) (Maeda et al., 2007; Qi et al. 2017). Also transports thyroid hormones. The transport of primary and secondary thyroid hormones has been reviewed (Kinne et al., 2011). Transports luciferin, the substrate of luciferase, the anticancer agent, methotrexate and the statin, rosuvastatin (Nigam 2015; Patrick et al. 2014). The bovine (Bos taurus) organic anion-transporting polypeptide Oatp1a2 (Slco1a2) has been cloned and characterized (Geyer et al. 2004).
Example: SLCO1A2 of Homo sapiens [Animals]
Substrates: cholate, ochratoxin A, methotrexate, levofloxacin, taurocholic acid, diterpene, quinolone, statin, thyroid hormone, luciferin
Protein: SLCO1A2 (P46721) - Solute carrier organic anion transporter family member 1A2 - Homo sapiens (Human) - 12 TMS - Membrane / Multi-pass membrane protein
OMIM: 602883
PMIDs: 7557095, 10779507, 11238933, 15632119, 16959974, 17301733
Pfam: PF07648, PF03137

2.A.60.1.15  OAT family 1C1 protein, isoform 1, Oatp1c1; transports thyroid horomone and other organic anions (Westholm et al. 2010). (83% identical to 2.A.60.1.10). Primary and secondary thyroid hormone transporters have been reviewed (Kinne et al., 2011) and (Bernal et al. 2015). Together with MTC8 (TC# 2.A.1.13.10), OATP1C1 controls skeletal muscle regeneration (Mayerl et al. 2018). Thyroid hormone transporters MCT8 and OATP1C1 are expressed in projection neurons and interneurons of basal ganglia and motor thalamus in adult human brains (Wang et al. 2023). Assays have been developed to screen chemicals for their capacity to inhibit thyroid hormone transmembrane transporter proteins, OATP1C1 and OAT4 (Wagenaars et al. 2024). Tetrabromobisphenol A (TBBPA) was identified as an OATP1C1 inhibitor, more potent than any of the reference chemicals tested, and perfluorooctanesulfonic acid (PFOS), perfluoroctanic acid (PFOA), pentachlorophenol and quercetin are OATP1C1 inhibitors in a similar range of potency to the reference chemicals tested. Bromosulfophthalein, TBBPA, PFOA and PFOS were identified as potent OAT4 inhibitors (Wagenaars et al. 2024).
Example: SLCO1C1 of Homo sapiens [Animals]
Substrates: organic anion, thyroid hormone
Protein: SLCO1C1 (Q9NYB5) - Solute carrier organic anion transporter family member 1C1 - Homo sapiens (Human) - 11 TMS - Membrane / Multi-pass membrane protein
PMIDs: 12351693, 15489334, 14702039, 16541075, 18687783
Pfam: PF07648, PF03137

2.A.60.1.16  solute carrier organic anion transporter family, member 5A1
Example: SLCO5A1 of Homo sapiens [Animals]
Protein: SLCO5A1 (Q9H2Y9) - Solute carrier organic anion transporter family member 5A1 - Homo sapiens (Human) - 12 TMS - Cell membrane / Multi-pass membrane protein
PMIDs: 16421571, 15489334
Pfam: PF07648, PF03137

2.A.60.1.17  solute carrier organic anion transporter family, member 6A1
Example: SLCO6A1 of Homo sapiens [Animals]
Protein: SLCO6A1 (Q86UG4) - Solute carrier organic anion transporter family member 6A1 - Homo sapiens (Human) - 12 TMS - Cell membrane / Multi-pass membrane protein
PMIDs: 12677006, 14702039, 15372022, 15489334, 15546177
Pfam: PF07648, PF03137

2.A.60.1.18  Solute carrier organic anion transporter family, member 3A1, of 710 aas and 12 TMSs in a 3 + 3 + 3 + 3 TMS arrangement. Transport of aromatic amino acids, l-tryptophan, l-tyrosine, and l-phenylalanine, by the organic anion transporting polypeptide (OATP) 3A1 has been demonstrated (Surrer et al. 2024). OATP3A1 (gene symbol SLCO3A1, Uniprot: Q9UIG8) is ubiquitously expressed in human cells and highly expressed in many cancer tissues and cell lines (Surrer et al. 2024). Specifically, OATP3A1-mediated transport of l-tryptophan, l-tyrosine, and l-phenylalanine with 194.8 ± 28.7% (P < 0.05), 226.2 ± 18.7% (P < 0.001), and 235.2 ± 13.5% (P < 0.001), respectively, in OATP3A1-overexpressing cells compared to control cells. Furthermore, kinetic transport parameters (Km values) were determined (Trp = 61.5 ± 14.2 μm, Tyr = 220.8 ± 54.5 μm, Phe = 234.7 ± 20.6 μm).
Example: SLCO3A1 of Homo sapiens [Animals]
Substrates: organic anion
Protein: SLCO3A1 (Q9UIG8) - Solute carrier organic anion transporter family member 3A1 - Homo sapiens (Human) - 12 TMS - Cell membrane / Multi-pass membrane protein
PMIDs: 10873595, 14702039, 16572171, 15489334, 16971491
Pfam: PF07648, PF03137

2.A.60.1.19  Solute carrier organic anion transporter family member, OATP2A1; SLCO2A1; (Prostaglandin uptake transporter, PGT) (Solute carrier family 21 member 1 or 2). Transports prostaglandins E2, F2α and D2 as well as throboxanes (TxB2), inorganic and organic anions, and it plays a role in F4-mediated neonatal diarrhoea. (Schuster 2002; Ohkura et al. 2014). A mutation in the PGT gene induces chronic enteropathy (Jimbo et al. 2020). It is electrogenic and uptake can be driven by the efflux of lactate. The system has been reviewed (Nakanishi et al. 2021). Recessive inheritance of SLCO2A1 mutations is associated with two refractory diseases, primary hypertrophic osteoarthropathy (PHO) and chronic enteropathy associated with SLCO2A1 (CEAS). SLCO2A1 is also a key component of the Maxi-Cl- channel, which regulates fluxes of inorganic and organic anions, including ATP. The bimodal function of SLCO2A1 as a transporter and an ion channel have been reviewed (Nakanishi et al. 2021). Homozygous missense variants in the Solute Carrier Organic Anion Transporter 2A1 ( SLCO2A1) gene underlies isolated nail clubbing (Umair et al. 2023).
Example: SLCO2A1 of Homo sapiens [Animals]
Substrates: chloride, lactate, inorganic anion, organic anion, ATP, prostaglandin D2, prostaglandin E2, prostaglandin F2alpha, thromboxane, thromboxane B2
Protein: SLCO2A1 (Q92959) - Solute carrier organic anion transporter family member 2A1 - Homo sapiens (Human) - 12 TMS - Cell membrane / Multi-pass membrane protein
Structures: 3MRR
PMIDs: 8787677, 9618293, 15489334, 22197487
Pfam: PF07648, PF03137

2.A.60.1.20  Solute carrier organic anion transporter family member 2B1 (Organic anion transporter B) (OATP-B, OAT2B1, OAT2B1 or OATP2B1) (Organic anion transporter polypeptide-related protein 2) (OATP-RP2) (OATPRP2) (Solute carrier family 21 member 9). Catalyzes anion exchange in the placenta with cytoplasmic glutamate as the probable exchanging anion (Lofthouse et al. 2015) as well as uptake of ochratoxin (OTA) (Qi et al. 2017). A trp residue in the middle of TMS11 is essential (Bian et al. 2016). TMSs 1, 2, 4 and 5 seem to form the substrate binding pocket, and TMS 1 is also essential for stability (Fang et al. 2018). The inhibitory effects of the main soy isoflavones (daidzin, daidzein, genistin, genistein, glycitin, glycitein, biochanin A, formononetin) and their metabolites formed in vivo (S-equol, O-desmethylangolensin) towards the human OATP2B1 transporter have been characterized (Navrátilová et al. 2018). Aglycones of soy isoflavones and the main biologically active metabolite S-equol were able to inhibit hOATP2B1-mediated transport with Ki values for most aglycones ranging from 1 to 20 muM (Navrátilová et al. 2018). An interaction between hyperforin and OATP2B1 contributes to hepatocellular and intestinal absorption of its substrates (Schäfer et al. 2019). Human (h) and rat (r) don't have the same characteristics. hOATP2B1, but not rOATP2B1, is involved in intestinal absorption. While bromosulfophthalein and atorvastatin were substrates of both transporters, the steroid sulfate conjugates estrone 3-sulfate (E1S), progesterone sulfate and dehydroepiandrosterone sulfate were only transported by hOATP2B1 (Hussner et al. 2021). SN-38 is absorbed into the enterocytes via OATP2B1, glucuronidated by UGTs to SN-38G, and excreted into the digestive tract lumen by MRP2 and BCRP. SN-38G can be deconjugated by β-glucuronidase from intestinal bacteria in the digestive tract lumen to regenerate SN-38 (Martha et al. 2023). Interplay of OATP1A/1B/2B1 uptake transporters and ABCB1 and ABCG2 efflux transporters are important in the handling of bilirubin and drugs (Li et al. 2024).
Example: SLCO2B1 (OatP2B1) of Homo sapiens [Animals]
Substrates: bromosulfophthalein sodium, glutamate(2-), estrone 3-sulfate, dehydroepiandrosterone sulfate, atorvastatin
Protein: SLCO2B1 (O94956) - Solute carrier organic anion transporter family member 2B1 - Homo sapiens (Human) - 12 TMS - Cell membrane / Multi-pass membrane protein
PMIDs: 10873595, 10048485, 17974005, 16554811, 15489334, 16754786, 16959974
Pfam: PF03137

2.A.60.1.21  Oat33Ea of 745 aas with 12 TMSs in a 3 + 3 + 3 + 3 arrangement.
Example: Oat33Ea of Drosophila melanogaster [Insects]
Protein: Oatp33Ea (Q9VK84) - LD36578p - Drosophila melanogaster (Fruit fly) - 12 TMS

2.A.60.1.22  Oat homologue of 816 aas
Example: Oat homologue of Aedes aegypti [Insects]
Protein: Q171D6 - AAEL007693-PA - Aedes aegypti (Yellowfever mosquito) - 11 TMS

2.A.60.1.23  Oatp1p1 steroid hormone transporter of 613 aas and 11 TMSs (Popovic et al. 2013). It exhibits broad substrate specificity,and substrates include environmental contaminants (Dragojević et al. 2020).
Example: Oat1p1 of Danio rerio (Zebrafish) (Brachydanio rerio) [Animals]
Substrates: steroid hormone
Protein: A4QP84 - Zgc:163027 protein - Danio rerio (Zebrafish) - 10 TMS

2.A.60.1.24  Organic anion transporter, Oatp of 733 (or 724) aas and 12 TMSs (Mulenga et al. 2008).
Example: Oatp of Amblyomma americanum (Lone star tick)
Protein: B5U6P0 - Solute carrier organic anion transporter family member - Amblyomma americanum (Lone star tick) - 12 TMS - Cell membrane / Multi-pass membrane protein

2.A.60.1.25  facilitative organic anion carrier, Slco1a6 of 670 aas and 12 TMSs. Also called Kidney-specific organic anion-transporting polypeptide 5 (Oatp5). Transports bile acids such as taurocholic acid and other anionic compounds (Tian et al. 2015).
Example: Oatp5 of Mus musculus
Substrates: taurocholic acid
Protein: Slco1a6 (Q99J94) - Solute carrier organic anion transporter family member 1A6 - Mus musculus (Mouse) - 12 TMS - Cell membrane / Multi-pass membrane protein

2.A.60.1.26  OATP1C1 of 710 aas and 12 TMSs. Transports pro-thyroid hormone T4 with high affinity (Nele Bourgeois et al. 2016).
Example: OATP1C1 of Gallus gallus (Chicken)
Protein: SLCO1C1 (F1NQ63) - Solute carrier organic anion transporter family member - Gallus gallus (Chicken) - 12 TMS - Cell membrane / Multi-pass membrane protein

2.A.60.1.27  Drosophila Malpighian tubule transporter, Oatp58Dc, of 789 aas and 12 TMSs (Eraly et al. 2004; Chahine et al. 2012).
Example: Oatp of Drosophila melanogaster (Fruit fly)
Protein: Oatp58Dc (Q9W269) - Solute carrier organic anion transporter family member - Drosophila melanogaster (Fruit fly) - 12 TMS - Cell membrane / Multi-pass membrane protein

2.A.60.1.28  Thyroid hormone transporter, OATP1C1, of 710 aas and 12 TMSs in a clear 3 + 3 + 3 + 3 arrangement (Zada et al. 2017).
Example: OATP1C1 of Danio rerio (Zebrafish) (Brachydanio rerio)
Substrates: thyroid hormone
Protein: slco1c1 (B3DJD4) - Solute carrier organic anion transporter family member - Danio rerio (Zebrafish) - 11 TMS - Cell membrane / Multi-pass membrane protein

2.A.60.1.29  LST-3TM12 (LST3; SLCO1B7 is a product of splicing of SLCO1B3 and SLCO1B7, and encodes a protein with 640 aas and 12 TMSs. LST-3TM12 mRNA was verified by polymerase chain reaction showing liver enriched expression (Malagnino et al. 2017). LST-3TM12 is expressed in the PM and ER of hepatocytes and is associated with enhanced cellular accumulation of dehydroepiandrosterone sulfate (Vmax 300 pmol/mg/min; Km 34 µM) and estradiol 17-beta-glucuronide (Vmax 30 µmol/ mg/min; Km 33 µM) (Malagnino et al. 2017). Sreedharan et al. 2011 examined the tissue distribution of this porter.
Example: LST3 of Homo sapiens
Substrates: dehydroepiandrosterone sulfate
Protein: SLCO1B7 (G3V0H7) - Putative solute carrier organic anion transporter family member 1B7 - Homo sapiens (Human) - 11 TMS - Cell membrane / Multi-pass membrane protein